Text mining of the figure suggests these Homo sapiens genes: MAPK13, MAPK1, MAPK11, PRKCI, PRKCH, PRKCG, NFKB1, IRF6, PRKCE, PRKCA, MAPK14, MAPK12, MAPK3, PRKCD, PRKD3, PRKCB, PRKCQ, PRKCZ

Caption: Novel pathway of PKC and MAPK-mediated transcriptional activation of iNOS in LPS-treated BV-2 cells. LPS activates cPKC and nPKC isoforms in BV-2 cells. Activation of PKC δ, η, α and β leads to ERK1/2 phosphorylation, whereas activation of PKC β and θ mainly phosphorylates p38. Phosphorylation of ERK1/2 and p38 converges to the activation of NF-κB and results in upregulation of iNOS and production of NO. NO can then react with superoxide to form the potent oxidant, peroxynitrite, culminating in cell death. The heavy arrows indicate that PKC δ and β are the two principal PKC isoforms involved in the signaling pathway proposed.
Paper: Specific PKC isoforms regulate LPS-stimulated iNOS induction in murine microglial cells. Jie Wen, et al. J Neuroinflammation. 2011;8:38-38. PMC3110130, F9
Pathway figure: Novel pathway of PKC and MAPK-mediated transcriptional activation of iNOS in LPS-treated BV-2 cells
